Caption: Dysbiotic gut microbiota and the gut-joint axis mechanism in rheumatic diseases. Schematic representation of the gut-joint axis linking intestinal dysbiosis to systemic inflammation and joint destruction in rheumatic diseases. The illustration depicts the intestinal lumen densely populated by microbial communities. Dysbiosis—characterized by increased Prevotella, Collinsella, Ruminococcus, Clostridioides difficile, and Porphyromonas gingivalis alongside decreased Faecalibacterium, Bifidobacterium, and Lactobacillus—leads to disruption of the intestinal epithelial barrier (“leaky gut”). This increased permeability allows microbial products such as lipopolysaccharides (LPS) to enter the lamina propria and circulation, activating dendritic cells and macrophages via pro-inflammatory cytokines (e.g., IL-6, IL-1β, TNF-α, IL-23). The resulting skew toward Th17 differentiation (via IL-23 and IL-17 signaling) and reduced regulatory Tactivity promotes osteoclastogenesis, synovial inflammation, and bone destruction in joints. The figure integrates intestinal, immune, and skeletal compartments, illustrating the central mechanistic pathway by which gut dysbiosis contributes to rheumatic disease pathogenesis
Paper: The Gut-Joint Connection: Microbiome’s Role in Rheumatic Disease. Nilay Şahin, et al. Arch Rheumatol. 2025 Dec;40(4). PMC12754609, F1
Pathway figure: Dysbiotic gut microbiota and the gut-joint axis mechanism in rheumatic diseases
